A compound

[Properties]
Formula: C6H4Br2O
Exact mass: 249.8629
Mol weight: 251.90

[Reactions]
4-Hydroxybenzoate + 2 NADPH + 2 Bromide + 2 Oxygen + 4 H+ <=> this compound + 2 NADP+ + CO2 + 4 H2O (R12013, EC 1.14.19.55)
3-Bromo-4-hydroxybenzoate + NADPH + Bromide + Oxygen + 2 H+ <=> this compound + NADP+ + CO2 + 2 H2O (R12016, EC 1.14.19.55)

Name of this compound: 2,4-Dibromophenol
KEGG compound C14521

[Cross-references]
CAS: 615-58-7
PubChem: 17395521
KNApSAcK: C00033541
PDB-CCD: Y8I[PDBj]
NIKKAJI: J60.202G
